MNXR148952: beta-ketoacyl-[acyl-carrier-protein] synthase I

Reaction: CO2 (MNXM13) + 3-Oxotetradecanoyl-[acp] (MNXM728612) + acyl carrier protein = Dodecanoyl-[acyl-carrier protein] (MNXM726234) + Malonyl-[acyl-carrier protein] (MNXM731938)
Not balanced or not checked.
EC numbers: 2.3.1.41 (beta-ketoacyl-[acyl-carrier-protein] synthase I)

The same reaction in each source database:
- SABIO-RK 4382: Malonyl-[acyl-carrier protein] + Dodecanoyl-[acyl-carrier protein] = CO2 + Holo-[acyl-carrier protein] + 3-Oxotetradecanoyl-[acp]
